Reaction catalysed:
- Preferential cleavage of bonds with hydrophobic residues in P1'
Cofactors recorded on its proteins: Zn(2+) (1)

Swiss-Prot proteins (1 in 1 organisms):
- Streptomyces cacaoi: npr (P20910)

This is EC 3.4.24.31, mycolysin.
Other names: pronase component; Streptomyces griseus neutral proteinase
Class: Hydrolases (EC 3.-.-.-) > Acting on peptide bonds (peptidases) (EC 3.4.-.-) > Metalloendopeptidases (EC 3.4.24.-)
Comments:
- The enzyme has been characterized from the bacteria Streptomyces griseus, S.naraensis, and S.cacaoi.
- Specificity is similar to that of thermolysin, but much more sensitive to inhibition by sulfanylacetyl-Phe-Leu.
- Belongs to peptidase family M5.
- Formerly EC 3.4.24.4.
